Organism: Homo sapiens

Regulation collected from pathway and interaction resources:
1. PRKCD (Protein kinase C delta type) activates [this gene product] [SIGNOR; PMID 32939232]
2. Binding partners, no direction known: GAS7 [DOMINO, SPIKE; PMID 16055720]; PFN1 [HPRD, SPIKE; PMID 10958683, 16189514]; PRPF40A [HINT, HPRD, Lit-BM-17, SPIKE; PMID 16055720, 15231748, 16713569]; RAC1 [HPRD, SPIKE; PMID 10958683, 16189514]; XRCC6 [HPRD, Lit-BM-17, SPIKE; PMID 16169070, 23182705]

Intercellular roles and location: intracellular, plasma membrane

Target: FMNL1
Identifier: O95466
Protein name: Formin-like protein 1